Organism: Mus musculus
Source: TRRUST v2
Content: regulatory links found by sentence-based text mining and checked by hand

Activated targets (7):
- Akt1 (Akt serine/threonine kinase 1): PMID 22665067
- Cdkn1a (cyclin dependent kinase inhibitor 1A): PMID 21245169
- Mad2l1 (MAD2 mitotic arrest deficient-like 1): PMID 15563594
- Mdm2 (MDM2 proto-oncogene): PMID 9207798
- Rad51 (RAD51 recombinase): PMID 10843985
- Sirt1 (sirtuin 1): PMID 18851829
- Tpt1 (tumor protein, translationally-controlled 1): PMID 21245169

Repressed targets (1):
- Hmga2 (high mobility group AT-hook 2): PMID 20007691

Transcription factor: Brca1 (breast cancer 1, early onset)
